EC 1.13.11.24, quercetin 2,3-dioxygenase (SABIO-RK enzyme)
Other names: quercetin:oxygen 2,3-oxidoreductase (decyclizing); quercetinase; flavonol 2,4-oxygenase
Class: Oxidoreductases > Acting on single donors with incorporation of molecular oxygen > With incorporation of two atoms of oxygen

Reactions measured:
- O2 + Quercetin <-> Carbon monoxide + 2-Protocatechoylphloroglucinolcarboxylate